MNXR158363: Phospholipase D

Reaction: Phosphatidate-Ld-Pc-Pool (MNXM1089003) + choline (MNXM90) = phosphatidylcholine(1+) (MNXM726687) + H2O (WATER)
Mass and charge balanced.
Compounds:
- Phosphatidate-Ld-Pc-Pool (MNXM1089003; biggM:HC02050), C5H7O8P*2, charge 0, SMILES [*]C(=O)OCC(COP(=O)(O)O)OC([*])=O
- choline (MNXM90; chebi:15354), C5H14NO, charge 1, SMILES C[N+](C)(C)CCO
- phosphatidylcholine(1+) (MNXM726687; chebi:49183), C10H19NO8P*2, charge 1, SMILES [*]C(=O)OCC(COP(=O)(O)OCC[N+](C)(C)C)OC([*])=O
- H2O (WATER; mnx:WATER), H2O, charge 0, SMILES [H]O[H]

The same reaction in each source database:
- BiGG HMR_0629 (Phospholipase D): Choline C5H14NO + H+ + Phosphatidate-Ld-Pc-Pool = H2O H2O + Phosphatidylcholine (homo sapiens)
